Text mining of the figure suggests these Homo sapiens genes: PYY, FFAR3, FFAR2, FFAR1, GPR119
Text mining of the figure suggests these Mus musculus genes: Pyy, Ffar3, Ffar2, Ffar1, Gpr119, Tir2, Tir3, Tlr1, Tlr2, Tlr4, Tlr6, Tlr5, Tlr9, Apk

Caption: Schematic overview depicting regulatory pathways for PYY and GLP-1 secretion by enteroendocrine L-cell. The L-cells express a wide variety of GPCRs that sense luminal content including dietary and bacterial products. SCFAs are recognized by FFAR2 and FFAR3 expressed at the apical and basolateral membrane [but see ()]. Gs activates adenylyl cyclase, increases cyclic AMP, activation of PKA that regulate gene expression, and activates GLP-1 and PYY. G protein Gi/o inhibits Gs cAMP pathway while activating PLC pathway. Similarly, Gq activates PLC pathway to hydrolysate PIP2 into DAG and IP3. IP3 induces intracellular Ca2+ release mediated by voltage-gated Ca2+ channels. DAG activates PKC, an important regulator of cell activity and gene expression. Hormone secretion is also stimulated by the Gs-coupled GPR119 and TGR5. TLRs sense microbial molecules and mediate inflammatory responses through NF-kB pathway. Glucose sensing implicate transporters that act through inhibition of KATP channels inducing membrane depolarization and calcium entry into the cell. These pathways enable L-cells to communicate with other cells by secreting gut peptides like GLP-1 and PYY, as well as by regulating their expression. PG, prostaglandins; SCFA, short chain fatty acids; LCFA, long chain fatty acids; TLR, toll-like receptor; PGE2-R, prostaglandin E2-receptor, FFAR, free fatty acid receptor; GPCR, G-protein coupled receptor; FATP, fatty acid transport protein; TGR, membrane-type receptor for bile acids; SGLT, sodium glucose transporter; GLUT, glucose transporter; T1R/T2R, taste receptor; ATA, aurintricarboxylic acid; pepT, peptide receptor; SOP, serine-o-posphate receptor; cAMP, cyclic adenosine monophosphate; Gs, Gi/o, Gq, G-protein subunits; MEK, mitogen-activated protein kinase kinase; ERK, extracellular signal-regulated kinase; MAPK, mitogen-activated protein kinase; PKC, protein kinase C; NF-kB, nuclear factor kappa beta; PLC, phospholipase C; GLP-1, glucagon-like peptide; PYY, peptide YY; DAG, diacyl glycerol; IP3, inositol triphosphate; PIP2, phosphatydilinositol (4,5) diphosphate; KATP, adenosine triphosphate sensitive potassium channel; SST, somatostatin receptor; M1R/M2R, muscarinic receptor; [Ca2+]ic, calcium internal concentration.
Paper: Intestinal Sensing by Gut Microbiota: Targeting Gut Peptides. Mihai Covasa, et al. Front Endocrinol (Lausanne). 2019;10:82. PMC6390476, F1
Pathway figure: Schematic overview depicting regulatory pathways for PYY and GLP-1 secretion by enteroendocrine L-cell
